Pathway figure: Discovery and Validation of Nitroxoline as a Novel STAT3 Inhibitor in Drug-resistant Urothelial Bladder Cancer
Paper: Discovery and Validation of Nitroxoline as a Novel STAT3 Inhibitor in Drug-resistant Urothelial Bladder Cancer. Wenfeng Lin, et al. Int J Biol Sci. 2021;17(12):3255-3267. PMC8375225, F7
Text mining of the figure suggests these Homo sapiens genes: COIL, STAT3, CDK4

Caption: Proposed mechanism for NTX-induced P-gp reversal, G0/G1 arrest and apoptosis in drug-resistant T24 cells. The molecular structure of STAT3 is classic in STAT family, consisting of N-term Domain for cooperative DNA binding, Coiled-coil Domain for STAT3 recruitment to a receptor, DNA binding Domain, Linker Domain, SH2 Domain for STAT3 dimerization, and Transactivation Domain for transcription activation. (B) STAT3 can be activated to signal through both canonical and non-canonical pathways. For the canonical pathway, NTX inhibits STAT3 phosphorylation at Y705 residue and then decreases the translocation of STAT3 dimers to the nucleus in T24/DOX and T24/CIS cells. The subsequent downregulation of target genes including MDR1 gene, the cell cycle regulatory genes such as c-Myc, Cyclin D1, and the anti-apoptotic genes such as Survivin, Mcl-1, Bcl-xL, will reverse P-gp, trigger G0/G1 arrest, and induce apoptosis, respectively. For the non-canonical pathway, NTX-downregulated STAT3 phosphorylation at S727 residue reduces the translocation of p-STAT3 (S727) to the mitochondria and finally induces cell apoptosis by the increased generation of reactive oxygen species (ROS).
